Reduction, the ratio of 17beta-estradiol/11-Keto Testosterone in plasma leads to Reduction, Plasma vitellogenin concentrations
Key event relationship 2923, AOP-Wiki
Upstream event: Reduction, the ratio of 17beta-estradiol/11-Keto Testosterone in plasma
Downstream event: Reduction, Plasma vitellogenin concentrations

Part of:
- Androgen receptor agonism leading to reproduction dysfunction （in zebrafish） (AOP 496)